Reaction: [thioredoxin]-dithiol (MNXM1090213) + NADP(+) (MNXM5) = [thioredoxin]-disulfide (MNXM1090214) + NADPH (MNXM738702)
Not balanced or not checked.
Compounds:
- [thioredoxin]-dithiol (MNXM1090213; rheaG:10698)
- NADP(+) (MNXM5; chebi:58349), C21H25N7O17P3, charge -3, SMILES NC(=O)C1=CC=C[N+]([C@@H]2O[C@H](COP(=O)([O-])OP(=O)([O-])OC[C@H]3O[C@@H](N4C=NC5=C4N=CN=C5N)[C@H](OP(=O)([O-])[O-])[C@@H]3O)[C@@H](O)[C@H]2O)=C1
- [thioredoxin]-disulfide (MNXM1090214; rheaG:10700)
- NADPH (MNXM738702; chebi:57783), C21H26N7O17P3, charge -4, SMILES NC(=O)C1=CN([C@@H]2O[C@H](COP(=O)([O-])OP(=O)([O-])OC[C@H]3O[C@@H](N4C=NC5=C4N=CN=C5N)[C@H](OP(=O)([O-])[O-])[C@@H]3O)[C@@H](O)[C@H]2O)C=CC1

The same reaction in each source database:
- Rhea: [thioredoxin]-dithiol + NADP(+) = [thioredoxin]-disulfide + NADPH + H(+)

Names: thioredoxin-disulfide reductase (NADPH)
EC numbers: 1.8.1.9 (thioredoxin-disulfide reductase (NADPH))
Source identifiers: Rhea 20345
MetaNetX MNXR166087
